3-amino-5-hydroxybenzoyl-[streptovaricin PKS] (cpd48590) in ModelSEED biochemistry

formula C21H31N4O10PR2S, charge 0; SMILES *[NH2+][C@@H](COP(=O)([O-])OCC(C)(C)[C@@H](O)C(=O)NCCC(=O)NCCSC(=O)c1cc(N)cc(O)c1)C(*)=O

MetaCyc Amino-Hydroxybenzoyl-Streptovaricin-PKS

Formed in:
- ATP + AHBA + Polyketide-ACP-Proteins <=> PPi + AMP + 3-amino-5-hydroxybenzoyl-[streptovaricin PKS] (rxn57547)
Consumed in:
- NADPH + 4 H+ + Malonyl-CoA + 2 D-methylmalonyl-CoA + 3-amino-5-hydroxybenzoyl-[streptovaricin PKS] <=> NADP + 3 CoA + 3 CO2 + a tetraketide-[streptovaricin PKS] (rxn57829)